Candidate Homo sapiens genes, from OCR of the figure and alias matching: AREG, CXCL1, CXCL14, ITGA6, CXCR4, CXCR2, TREM1, PTGS2, NR4A2, DUSP1, EGR2, EGR3, CEBPB, FOS, NBN

Caption: The network of TREM1 and PTGS2 (COX-2) upstream regulators and their target molecules, evaluated in the peripheral blood cells of breast cancer patients compared with healthy donors (Ingenuity Pathway Analysis).
Paper: Blood Genome-Wide Transcriptional Profiles of HER2 Negative Breast Cancers Patients. Ovidiu Balacescu, et al. Mediators Inflamm. 2016;2016:3239167. PMC4738716, F5
Pathway figure: Network of TREM1 and PTGS2 (COX-2) upstream regulators and their target molecules, evaluated in the peripheral blood cells of breast cancer patients compared with healthy donors (Ingenuity Pathway Analysis)
